Possible Homo sapiens genes, matched automatically to the figure's text: CCL3, CD40, CD86, CSF2, FCER1G, FCGR1A, FCGR2B, GAB1, HLA-DMB, HLA-DQA1, HLA-DQB1, HLA-DRA, ICAM1, IL6, IL18, IL12A, IL1A, IL23A, IL36RN, IRS2, LTA, LTBR, MAPK12, NFKBIA, PLCD1, NLRC4, NLRP3, NLRP12, NOD1, NOD2, TLR2, TLR4, TLR6, TLR7, TNFRSF1A, TREM1, TREM2, TYROBP, ZBTB12

Caption: Ingenuity pathway analyses of the dendritic cell maturation pathway (A) and TREM-1 signaling pathway (B) at 72 h post-infection, and expression level of related genes (C). Genes shown in red indicate upregulation, genes shown in green indicate downregulation, genes shown in orange indicate predicted activation, genes shown in blue indicate predicted inhibition, and an uncolored node indicates that the genes were not differentially expressed in this pathway. The log2 Fold-change of each group is described by a color scale. Genes that were not significant (p-value ≥ 0.05 or Log2FC < 1.0) are shown as N/A.
Paper: Epithelial processed Mycobacterium avium subsp. paratuberculosis induced prolonged Th17 response and suppression of phagocytic maturation in bovine peripheral blood mononuclear cells. Hong-Tae Park, et al. Sci Rep. 2020;10:21048. PMC7713309, F5
Pathway figure: Ingenuity pathway analyses of the dendritic cell maturation pathway (A) and TREM-1 signaling pathway (B) at 72 h post-infection, and expression level of related genes (C)
